MNXR123222: reaction in the MetaNetX namespace

Reaction: 2 H(+) + ADP + a phosphatidylglycerophosphate = ATP + phosphatidylglycerol 12:0
Mass and charge balanced.
Compounds:
- H(+) (MNXM1; mnx:PROTON), H, charge 1, SMILES [H+]
- ADP (MNXM40333; chebi:456216), C10H12N5O10P2, charge -3, SMILES NC1=NC=NC2=C1N=CN2[C@@H]1O[C@H](COP(=O)([O-])OP(=O)([O-])[O-])[C@@H](O)[C@H]1O
- a phosphatidylglycerophosphate (MNXM740942; metacycM:L-1-PHOSPHATIDYL-GLYCEROL-P), C8H11O13P2*2, charge -3, SMILES [*]C(=O)OC[C@H](COP(=O)([O-])OC[C@@H](O)COP(=O)([O-])[O-])OC([*])=O
- ATP (MNXM3; chebi:30616), C10H12N5O13P3, charge -4, SMILES NC1=NC=NC2=C1N=CN2[C@@H]1O[C@H](COP(=O)([O-])OP(=O)([O-])OP(=O)([O-])[O-])[C@@H](O)[C@H]1O
- phosphatidylglycerol 12:0 (MNXM730279; chebi:73879), C8H13O10P*2, charge 0, SMILES [*]C(=O)OC[C@H](COP(=O)(O)OC[C@@H](O)CO)OC([*])=O
EC numbers: 2.7.1

The same reaction in each source database:
- MetaCyc RXN0-5223: a phosphatidylglycerol + ATP => a phosphatidylglycerophosphate + ADP + H+
